Gpatch8 (MGI:MGI:1918667)
Organism: Mus musculus
Type: Gene Ontology causal activity model

Annotated activities:
- Gpatch8 has no recorded biological process [no data found: GO_REF:0000015]
- Gpatch8 has protein binding; input Fyn [physical interaction: PMID 9185665]